3,6-bis(N,N-dimethyl-2',6'-dimethyltyrosyl-1,2,3,4-tetrahydro-3-isoquinolineamidopropyl)-2(1H)-pyrazinone
Cavia porcellus, Comparative Toxicogenomics Database, MeSH C507635

Interactions in context:
- 3,6-bis(N,N-dimethyl-2',6'-dimethyltyrosyl-1,2,3,4-tetrahydro-3-isoquinolineamidopropyl)-2(1H)-pyrazinone binds to and results in increased activity of OPRD1 protein (PMID 17142049)
- 3,6-bis(N,N-dimethyl-2',6'-dimethyltyrosyl-1,2,3,4-tetrahydro-3-isoquinolineamidopropyl)-2(1H)-pyrazinone binds to and results in increased activity of OPRM1 protein (PMID 17142049)
- 3,6-bis(N,N-dimethyl-2',6'-dimethyltyrosyl-1,2,3,4-tetrahydro-3-isoquinolineamidopropyl)-2(1H)-pyrazinone metabolite binds to and results in increased activity of OPRM1 protein (PMID 17142049)
